Pathway figure: Molecular Mechanisms of Specific Cellular DNA Damage Response and Repair Induced by the Mixed Radiation Field During Boron Neutron Capture Therapy
Paper: Molecular Mechanisms of Specific Cellular DNA Damage Response and Repair Induced by the Mixed Radiation Field During Boron Neutron Capture Therapy. Kamila Maliszewska-Olejniczak, et al. Front Oncol. 2021;11:676575. PMC8170402, F2
Possible Homo sapiens genes, matched automatically to the figure's text: BRCA1, BRCA2, RAD51, XRCC3, ATM, XRCC4
Possible Mus musculus genes, matched automatically to the figure's text: Brca1, Brca2, Rad51, Xrcc3, Atm, Xrcc4

Caption: DNA-double-stranded breaks repair pathways: homologous recombination repair (HRR) and non-homologous end-joining (NHEJ) pathway induced by low and high linear energy transfer (LET) radiation (, ). Created with BioRender.com.
